Organism: Arabidopsis thaliana
Source: GreenCells
Tissue: shoot apex

Markers from single-cell data (lncRNA) (11):
- AT1G05153 (ncRNA)
- ATHA_LNC000622
- STRG.21711
- STRG.5095
- AT2G26355 (ncRNA)
- STRG.2972
- STRG.10384
- ATHA_LNC000143
- STRG.20123
- STRG.13682
- ATHA_LNC000566

Cell type: Vascular subtype, shoot apex
